Phospholipid metabolism in Burkholderia multivorans (strain ATCC 17616 / 249)

Class: Lipid metabolism

Member: Phosphate acyltransferase, gene plsX (Bmul_2184), UniProt A9ADF2, EC 2.3.1.274
  a fatty acyl-[ACP] + phosphate = an acyl phosphate + holo-[ACP] [RHEA:42292]
  Location: Cytoplasm
  Function: Catalyzes the reversible formation of acyl-phosphate (acyl-PO(4)) from acyl-[acyl-carrier-protein] (acyl-ACP). This enzyme utilizes acyl-ACP as fatty acyl donor, but not acyl-CoA.
  Evidence for the pathway: by sequence model
Member: Glycerol-3-phosphate acyltransferase, gene plsY (Bmul_0740), UniProt A9AGJ3, EC 2.3.1.275
  an acyl phosphate + sn-glycerol 3-phosphate = a 1-acyl-sn-glycero-3-phosphate + phosphate [RHEA:34075]
  Location: Cell inner membrane; Multi-pass membrane protein
  Evidence for the pathway: by sequence model
